MNXR153252: CO transporter via diffusion

Reaction: carbon monoxide(1+) (MNXM726638) [side 1] = carbon monoxide(1+) (MNXM726638) [side 2]
Mass and charge balanced. Transport between compartments.

The same reaction in each source database:
- ModelSEED rxn10480 (CO transporter via diffusion; COt; diffusion of carbon monoxide): CO [inside] = CO [outside]
